MNXR176567: lipoamidase

Reaction: (R)-lipoate + Lipoyl-Protein = Lipoyl-Protein-N6-lipoyllysine + H2O
Not balanced or not checked.
Compounds:
- (R)-lipoate (MNXM1371179; chebi:83088), C8H13O2S2, charge -1, SMILES O=C([O-])CCCC[C@@H]1CCSS1
- Lipoyl-Protein (MNXM741257; seedM:cpd27417)
- Lipoyl-Protein-N6-lipoyllysine (MNXM527980; seedM:cpd27418), C14H25N2O2S2*2, charge 1, SMILES [*][NH2+][C@@H](CCCCNC(=O)CCCC[C@H]1CCSS1)C([*])=O
- H2O (WATER; mnx:WATER), H2O, charge 0, SMILES [H]O[H]
EC numbers: 3.5.1.-

The same reaction in each source database:
- ModelSEED rxn23330 (lipoamidase; RXN-13031.c): H2O + Lipoyl-Protein-N6-lipoyllysine = (R)-Lipoic acid + Lipoyl-Protein
